Candidate Homo sapiens genes, from OCR of the figure and alias matching: EGF, MTOR, EGFR
Candidate Mus musculus genes, from OCR of the figure and alias matching: Egf, Mtor, ras, Egfr

Caption: The EGFR signaling pathway and its dependencies. Afatinib inhibits EGFR but activates the PI3K/Akt pathway. EGFR pathway activation triggers three different pathways: PI3K/Akt, RAS/RAF/ERK, and STAT. On AFA treatment of RHE KCs, the PI3K/Akt pathway is alternatively increased. Consequently, genes downstream of the PI3K/Akt pathway involved in proliferation, survival, and senescence were impacted, resulting in skin barrier function impairment. Akt, protein kinase B; ERK, extracellular signal–associated kinase; KC, keratinocyte; PI3K, phosphatidylinositol 3-kinase; RHE, reconstructed human epidermis; STAT, signal transducer and activator of transcription.
Paper: Unlocking the Mechanisms of Cutaneous Adverse Drug Reactions: Activation of the Phosphatidylinositol 3-Kinase/Protein Kinase B Pathway by EGFR Inhibitors Triggers Keratinocyte Differentiation and Polarization of Epidermal Immune Responses. Thomas Ondet, et al. JID Innov. 2021 Jun;1(2):100009. PMC8659385, F4
Pathway figure: Unlocking the Mechanisms of Cutaneous Adverse Drug Reactions: Activation of the Phosphatidylinositol 3-Kinase/Protein Kinase B Pathway by EGFR Inhibitors Triggers Keratinocyte Differentiation and Polarization of Epidermal Immune Responses
